MNXR117157: reaction in the MetaNetX namespace

Reaction: monodechloroaminopyrrolnitrin (MNXM12280) + CO2 (MNXM13) + Acceptor (MNXM8975) + 2 H2O (WATER) = 7-chloro-L-tryptophan (MNXM2206) + a reduced two electron carrier (MNXM36) + O2 (MNXM735438)
Not balanced or not checked.
Compounds:
- monodechloroaminopyrrolnitrin (MNXM12280; chebi:85785), C10H9ClN2, charge 0, SMILES NC1=C(C2=CNC=C2)C=CC=C1Cl
- CO2 (MNXM13; chebi:16526), CO2, charge 0, SMILES O=C=O
- Acceptor (MNXM8975; keggC:C00028)
- H2O (WATER; mnx:WATER), H2O, charge 0, SMILES [H]O[H]
- 7-chloro-L-tryptophan (MNXM2206; chebi:58713), C11H11ClN2O2, charge 0, SMILES [NH3+][C@@H](CC1=CNC2=C1C=CC=C2Cl)C(=O)[O-]
- a reduced two electron carrier (MNXM36; metacycM:Donor-H2), H4*, charge 0, SMILES [H][*]([H])([H])[H]
- O2 (MNXM735438; chebi:15379), O2, charge 0, SMILES O=O
EC numbers: 1.14.19

The same reaction in each source database:
- MetaCyc RXN-11795: 7-chloro-L-tryptophan + dioxygen + a reduced two electron carrier => monodechloroaminopyrrolnitrin + CO2 + 2 H2O + an oxidized electron carrier
- ModelSEED rxn46922: O2 + 7-Chloro-L-tryptophan + Donor-H2 = 2 H2O + CO2 + Acceptor + 2-chloro-6-(1H-pyrrol-3-yl)aniline
